Aminosugar metabolism in an organism that the file does not name
Subsystem of Published model iCB925, a genome-scale metabolic model of an organism that the file does not name. It holds 3 reactions and 5 genes.
The model file names no subsystems; reactions are grouped by the subsystem or pathway that their identifiers have in BiGG, VMH, KEGG or MetaCyc, so a group may be only a fragment of its pathway.

reaction | equation | compartment | EC | gene rule | PMID
N-Acetylneuraminate 9-phosphate pyruvate-lyase (pyruvate-phosphorylating) | acmanap + h2o + pep ⇌ acnamp + pi | cytoplasm | 2.5.1.57 | Cbei_4278 | -
CMPSAS | acnam + ctp ⇌ cmpacna + ppi | cytoplasm | - | Cbei_4277 or Cbei_4281 | -
UDP-N-acetyl-D-glucosamine 2-epimerase (Hydrolysis) | h2o + uacgam → acmana + h + udp | cytoplasm | 3.2.1.183, 5.1.3.14, 5.1.3.7 | Cbei_0410 or Cbei_4627 | -